Relations of Homo sapiens MIR4273 in Comparative Toxicogenomics Database, through Pathway Commons

MIR4273 is affected by Lactic Acid [PMID 30851411]; cisplatin [PMID 27392435].